MNXR123193: RXN0-5065.c

Reaction: 3,4-dihydroxyphenylacetyl-CoA (MNXM14479) + H2O (WATER) = H(+) (MNXM1) + 3,4-dihydroxyphenylacetate (MNXM645) + CoA (MNXM727276)
Mass and charge balanced.
EC numbers: 3.1.2; 3.1.2.20 (acyl-CoA hydrolase)

The same reaction in each source database:
- MetaCyc RXN0-5065: 3,4-dihydroxyphenylacetyl-CoA + H2O => (3,4-dihydroxyphenyl)acetate + coenzyme A + H+
- Rhea 70419: 3,4-dihydroxyphenylacetyl-CoA + H2O = 3,4-dihydroxyphenylacetate + CoA + H(+)
- SABIO-RK 12733: H2O + 3,4-Dihydroxyphenylacetyl-CoA = Coenzyme A + 3,4-Dihydroxyphenylacetate
- ModelSEED rxn26096 (RXN0-5065.c): H2O + 3,4-dihydroxyphenylacetyl-CoA = CoA + H+ + Homoprotocatechuate
